digalacturonic acid
Homo sapiens, Comparative Toxicogenomics Database, MeSH C090179

Effects on cell and tissue processes:
- [bisphenol F affects metabolic process] which affects the abundance of digalacturonic acid, in Colon (PMID 34774955)
